Electron carriers
Homo sapiens, MitoCarta3.0 (Rath et al. 2021, PMID:33174596)

Parent terms: is a Metabolism
Child terms with annotated genes: Cytochromes (4); Q-linked reactions, other (11)

Cytochromes (4):
CYC1, MT-CYB, CYCS, CYB5B

Q-linked reactions, other (11):
DHODH ETFBKMT CHDH ETFA PRODH PRODH2 GPD2 ETFDH ETFRF1 SQOR ETFB
